Begomovirus nuclear shuttle protein
KEGG ortholog K21235
Symbol: BR1, BV1
